Zbtb33: innate immunity interactions
Curated in InnateDB. Organism: Mus musculus.

- Zbtb33 interacts with Stat4 (physical association; Zbtb33 dna). chromatin immunoprecipitation assay, T-helper 1 cell, spleen, PMID 20620946